Pathway figure: Innate immune signaling
Paper: Unraveling the Molecular Mechanism of Immunosenescence in Drosophila. Kyung-Jin Min, et al. Int J Mol Sci. 2018 Sep;19(9):2472. PMC6164973, F1
Automatic matches of the figure's words to Drosophila melanogaster gene names (unchecked): imd, PGRP-LC, Myd88, Tak1, Dif, Drs, Mtk

Caption: Schematic diagram of innate immune signaling in Drosophila. Toll pathway is activated by Gram-positive bacteria and fungi. Toll activation leads to degradation of Cactus and nuclear localization of NF-κB transcription factors Dif and Dorsal. These transcription factors induce the expression of antimicrobial genes like drosomycin (Drs) and metchnikowin (Mtk). IMD (immune deficiency) pathway is activated by Gram-negative bacteria. IMD activation leads to the nuclear translocation of NF-κB transcription factor Relish to activate the expression of antimicrobial genes like diptericin (Dipt).
